Reaction: (-)-borneol (MNXM1371485) + NADP(+) (MNXM5) = H(+) (MNXM1) + NADPH (MNXM738702) + Phellandral (MNXM74856)
Mass and charge balanced.

The same reaction in each source database:
- ModelSEED: NADP + (-)-Borneol = NADPH + H+ + 4-isopropylcyclohexenecarbaldehyde

Names: alcohol dehydrogenase [NAD(P)+]; ALCOHOL-DEHYDROGENASE-NADP+-RXN.c.metaexp.CPD-12467_CPD-1908_NADP_NADPH; alcohol dehydrogenase [NAD(P)]; alcohol:NAD(P)+ oxidoreductase; aldehyde reductase (NADPH/NADH); retinal reductase; alcohol dehydrogenase [NAD(P)(+)]
EC numbers: 1.1.1.71 (alcohol dehydrogenase [NAD(P)(+)])
Source identifiers: ModelSEED rxn35878
MetaNetX MNXR181214
